Caption: The pathway of HSYA degradation ().
Paper: Hydroxysafflor Yellow A: A Systematical Review on Botanical Resources, Physicochemical Properties, Drug Delivery System, Pharmacokinetics, and Pharmacological Effects. Feng Zhao, et al. Front Pharmacol. 2020;11:579332. PMC7849182, F3
Pathway figure: Pathway of HSYA degradation ()
